Proposed neopentalenoketolactone biosynthetic pathway in S
Pentalenic acid is a shunt metabolite in the biosynthesis of the pentalenolactone family of metabolites: Hydroxylation of 1-deoxypentalenic acid mediated by CYP105D7 (SAV_7469) of Streptomyces avermitilis. Satoshi Takamatsu, et al. J Antibiot (Tokyo). ;64(1):65-71. PMC3030646, F2

Proposed neopentalenoketolactone biosynthetic pathway in S. avermitilis. α-KG indicates α-ketoglutarate.

Automatic matches of the figure's words to Homo sapiens gene names (unchecked): STAB2, PPOX
